Pathway: tRNA-queuosine biosynthesis
Organism: Salmonella paratyphi B (strain ATCC BAA-1250 / SPB7)

Class: tRNA modification

Member: S-adenosylmethionine:tRNA ribosyltransferase-isomerase, gene queA (SPAB_03183), UniProt A9MX31, EC 2.4.99.17
  7-aminomethyl-7-carbaguanosine(34) in tRNA + S-adenosyl-L-methionine = epoxyqueuosine(34) in tRNA + adenine + L-methionine + 2 H(+) [RHEA:32155]
  Location: Cytoplasm
  Evidence for the pathway: by sequence model
Member: NADPH-dependent 7-cyano-7-deazaguanine reductase, gene queF (SPAB_03690), UniProt A9N2H7, EC 1.7.1.13
  7-aminomethyl-7-carbaguanine + 2 NADP(+) = 7-cyano-7-carbaguanine + 2 NADPH + 3 H(+) [RHEA:13409]
  Location: Cytoplasm
  Function: Catalyzes the NADPH-dependent reduction of 7-cyano-7-deazaguanine (preQ0) to 7-aminomethyl-7-deazaguanine (preQ1).
  Evidence for the pathway: by sequence model
Member: Queuine tRNA-ribosyltransferase, gene tgt (SPAB_03181), UniProt A9MX29, EC 2.4.2.29
  7-aminomethyl-7-carbaguanine + guanosine(34) in tRNA = 7-aminomethyl-7-carbaguanosine(34) in tRNA + guanine [RHEA:24104]
  Cofactors: Zn(2+)
  Function: Catalyzes the base-exchange of a guanine (G) residue with the queuine precursor 7-aminomethyl-7-deazaguanine (PreQ1) at position 34 (anticodon wobble position) in tRNAs with GU(N) anticodons (tRNA-Asp, -Asn, -His and -Tyr). Catalysis occurs through a double-displacement mechanism. The nucleophile active site attacks the C1' of nucleotide 34 to detach the guanine base from the RNA, forming a covalent enzyme-RNA intermediate. The proton acceptor active site deprotonates the incoming PreQ1, allowing a nucleophilic attack on the C1' of the ribose to form the product. After dissociation, two additional enzymatic reactions on the tRNA convert PreQ1 to queuine (Q), resulting in the hypermodified nucleoside queuosine (7-(((4,5-cis-dihydroxy-2-cyclopenten-1-yl)amino)methyl)-7-deazaguanosine).
  Evidence for the pathway: by sequence model
